# BRCA1-BARD1-BACH1-DNA damage complex II

Organism: Homo sapiens
Source: CORUM
Purification: anti bait coimmunoprecipitation; cosedimentation through density gradient
Reference: PMID 16391231

This complex occurs after exposure to UV irradiation.

Subunits (8):
- BACH1 (BTB domain and CNC homolog 1): Transcription regulator protein BACH1
- BARD1 (BRCA1 associated RING domain 1): BRCA1-associated RING domain protein 1
- BRCA1 (BRCA1 DNA repair associated): Breast cancer type 1 susceptibility protein
- MRE11 (MRE11 double strand break repair nuclease): Double-strand break repair protein MRE11
- NBN (nibrin): Nibrin
- RAD50 (RAD50 double strand break repair protein): DNA repair protein RAD50
- RBBP8 (RB binding protein 8, endonuclease): DNA endonuclease RBBP8
- TOPBP1 (DNA topoisomerase II binding protein 1): DNA topoisomerase 2-binding protein 1

Functions: cell cycle checkpoint signaling; nucleus; DNA replication; DNA repair; DNA damage response
Disease: BRCA1 is involved in breast cancer.
